superpathway of pterocarpan biosynthesis (via formononetin)

Organisms with evidence: Cicer arietinum, Glycine max, Glycyrrhiza echinata, Glycyrrhiza glabra, Lotus japonicus, Medicago sativa, Medicago truncatula, Phaseolus vulgaris, Pisum sativum, Pueraria montana lobata
Source: MetaCyc
The source copy stores no step order; order and directions below are inferred from shared metabolites.

Reaction steps:
1. 2,4',7-trihydroxyisoflavanone => daidzein + H2O (EC 4.2.1.105; RXN-3284)
   enzyme: 2-hydroxyisoflavanone dehydratase, gene not recorded
   enzyme: 2,7,4-trihydroxyisoflavanone hydro-lyase (daidzein-forming), gene not recorded (protein 2-hydroxyisoflavanone dehydratase); inhibited by p-chloromercuriphenylsulfonate, (R,R)-2,3-butanediol
   enzyme: 2,7,4-trihydroxyisoflavanone hydro-lyase (daidzein-forming) [Glycine max], encoded by HIDH
2. S-adenosyl-L-methionine + daidzein => H+ + formononetin + S-adenosyl-L-homocysteine (EC 2.1.1.46; RXN-3542)
   enzyme: isoflavone-4'-O-methyltransferase, gene not recorded; activated by p-chloromercuribenzoate (allosteric); inhibited by S-adenosyl-L-homocysteine (noncompetitive)
3. S-adenosyl-L-methionine + 2,4',7-trihydroxyisoflavanone => H+ + (2R,3S)-2,7-dihydroxy-4'-methoxyisoflavanone + S-adenosyl-L-homocysteine (EC 2.1.1.212; RXN-3624)
   enzyme: 2,7,4'-trihydroxyisoflavanone-4'-O-methyltransferase, gene not recorded
   enzyme: 2,7,4'-trihydroxyisoflavanone-4'-O-methyltransferase [Glycyrrhiza echinata], encoded by HI4'OMT
   enzyme: 2,7,4'-trihydroxyisoflavanone-4'-O-methyltransferase [Lotus japonicus], encoded by HI4'OMT
4. (2R,3S)-2,7-dihydroxy-4'-methoxyisoflavanone => formononetin + H2O (RXN-3625)
   enzyme: 2,7-dihydroxy-4'-methoxyisoflavanone dehydratase, gene not recorded
   enzyme: 2,7-dihydroxy-4'-methoxyisoflavanone dehydratase [Glycyrrhiza echinata], encoded by HIDM
5. formononetin + oxygen + a reduced [NADPH-hemoprotein reductase] => calycosin + H2O + an oxidized [NADPH-hemoprotein reductase] (EC 1.14.14.88; RXN-3762)
   enzyme: isoflavone 3'-hydroxylase, gene not recorded; inhibited by juglone, BAS 110, tetcyclacis
   enzyme: formononetin 3'-hydroxylase [Astragalus mongholicus], encoded by I3'H (Q2ENF7)
   enzyme: formononetin,NADPH:oxygen oxidoreductase (2-hydroxylating), gene not recorded (protein isoflavone 3'-hydroxylase)
   enzyme: formononetin,NADPH:oxygen oxidoreductase (2-hydroxylating) [Medicago truncatula], encoded by CYP81E9; located in perinuclear space, endoplasmic reticulum
   follows step 2
6. calycosin + a reduced [NADPH-hemoprotein reductase] + oxygen => pseudobaptigenin + an oxidized [NADPH-hemoprotein reductase] + 2 H2O (EC 1.14.19.63; RXN-3763)
   enzyme: pseudobaptigenin synthase, gene not recorded; inhibited by plumbagin, juglone, ketoconazole
7. pseudobaptigenin + a reduced [NADPH-hemoprotein reductase] + oxygen => 2'-hydroxypseudobaptigenin + an oxidized [NADPH-hemoprotein reductase] + H2O (EC 1.14.14.89; RXN-3765)
   enzyme: pseudobaptigenin 2'-hydroxylase, gene not recorded (protein isoflavone 2'-hydroxylase)
   enzyme: pseudobaptigenin,NADPH:oxygen oxidoreductase (2-hydroxylating), gene not recorded (protein isoflavone 2'-hydroxylase)
   enzyme: isoflavone 2'-hydroxylase, gene not recorded
   enzyme: pseudobaptigenin 2'-hydroxylase [Cicer arietinum], encoded by CYP81E3
   enzyme: pseudobaptigenin 2'-hydroxylase [Medicago truncatula], encoded by CYP81E7; located in perinuclear space, endoplasmic reticulum
   enzyme: pseudobaptigenin 2'-hydroxylase [Glycyrrhiza echinata], encoded by CYP81E1
8. 2'-hydroxypseudobaptigenin + NADPH + H+ => (3R)-sophorol + NADP+ (EC 1.3.1.45; RXN-3766)
   enzyme: isoflavone reductase, gene not recorded
   enzyme: isoflavone reductase [Pisum sativum], encoded by IFR
9. (3R)-sophorol + NADPH + H+ => (3R,4R)-3-(6-hydroxy-1,3-benzodioxol-5-yl)-3,4-dihydro-2H-chromene-4,7-diol + NADP+ (EC 1.1.1.348; RXN-3768)
   enzyme: (-)-sophorol reductase [Pisum sativum], encoded by SOR (Q9ZPK2)
   enzyme: pterocarpan synthase, gene not recorded
10. (3R,4R)-3-(6-hydroxy-1,3-benzodioxol-5-yl)-3,4-dihydro-2H-chromene-4,7-diol => (-)-maackiain + H2O (EC 4.2.1.139; RXN-13700)
   enzyme: cis-(-)-7,2'-dihydroxy-4',5'-methylenedioxyisoflavanol dehydratase, gene not recorded
   enzyme: cis-(-)-7,2'-dihydroxy-4',5'-methylenedioxyisoflavanol (DMDI) dehydratase, gene not recorded (protein cis-(-)-7,2'-dihydroxy-4',5'-methylenedioxyisoflavanol dehydratase)
11. (-)-maackiain => (+)-maackiain (RXN-2054)
   no enzyme is linked to this step in the database
12. (+)-maackiain + a reduced [NADPH-hemoprotein reductase] + oxygen => (+)-6a-hydroxymaackiain + an oxidized [NADPH-hemoprotein reductase] + H2O (EC 1.14.14.-; RXN-4561)
   enzyme: pterocarpan 6a-hydroxylase, gene not recorded
13. (3R,4R)-7,2,4,2'-tetrahydroxy-4',5'-methylenedioxyisoflav-3-ene => (+)-6a-hydroxymaackiain + H2O (EC 4.2.1.-; RXN-16377)
   no enzyme is linked to this step in the database
14. S-adenosyl-L-methionine + (+)-6a-hydroxymaackiain => H+ + (+)-pisatin + S-adenosyl-L-homocysteine (EC 2.1.1.270; RXN-4002)
   enzyme: 6a-hydroxymaackiain-3-O-methyltransferase, gene not recorded
   enzyme: 6a-hydroxymaackiain-3-O-methyltransferase [Pisum sativum], encoded by HMM6
   follows step 12
15. (3R,4R)-3-(6-hydroxy-1,3-benzodioxol-5-yl)-3,4-dihydro-2H-chromene-4,7-diol => 7,2'-dihydroxy-4',5'-methylenedioxyisoflav-3-ene + H2O (EC 4.2.1.-; RXN-16376)
   enzyme: isoflavene synthase, gene not recorded
   follows step 9
16. formononetin + a reduced [NADPH-hemoprotein reductase] + oxygen => 2-hydroxyformononetin + an oxidized [NADPH-hemoprotein reductase] + H2O (EC 1.14.14.89; ISOFLAVONE-2-HYDROXYLASE-RXN)
   enzyme: isoflavone 2'-hydroxylase, gene not recorded
   enzyme: formononetin 2'-hydroxylase, gene not recorded (protein isoflavone 2'-hydroxylase)
   enzyme: formononetin 2'-hydroxylase [Medicago truncatula], encoded by CYP81E7; located in perinuclear space, endoplasmic reticulum
   enzyme: formononetin 2'-hydroxylase [Glycyrrhiza echinata], encoded by CYP81E1
   enzyme: formononetin 2'-hydroxylase [Cicer arietinum], encoded by CYP81E3
   follows step 2, 4
17. 2-hydroxyformononetin + NADPH + H+ <=> (3R)-vestitone + NADP+ (EC 1.3.1.45; RXN-3562)
   enzyme: isoflavone reductase [Medicago sativa], encoded by pIFRalf1 (P52575)
   enzyme: isoflavone reductase, gene not recorded
18. (3R)-vestitone + NADPH + H+ => (3R,4R)-7,2'-dihydroxy-4'-methoxyisoflavanol + NADP+ (EC 1.1.1.348; RXN-3601)
   enzyme: pterocarpan synthase, gene not recorded
   enzyme: vestitone reductase [Medicago sativa], encoded by pVR1 (Q40316); inhibited by (3R)-vestitone
19. (3R,4R)-7,2'-dihydroxy-4'-methoxyisoflavanol => (-)-medicarpin + H2O (EC 4.2.1.139; RXN-3602)
   enzyme: (-)-medicarpin synthase, gene not recorded (protein pterocarpan synthase)
   enzyme: 7,2'-dihydroxy-4'-methoxy-isoflavanol dehydratase, gene not recorded
   enzyme: 7,2'-dihydroxy-4'-methoxy-isoflavanol dehydratase [Glycyrrhiza echinata], encoded by PTS1
   enzyme: 7,2'-dihydroxy-4'-methoxy-isoflavanol dehydratase [Glycine max], encoded by PTS1

Genes (14): HIDH, HI4'OMT, HIDM, I3'H, CYP81E9, CYP81E3, CYP81E7, CYP81E1, IFR, SOR, HMM6, pIFRalf1, pVR1, PTS1

Identifier: PWY-2229
Pathway class: Isoflavonoid Biosynthesis
Sub-pathways: (-)-maackiain biosynthesis; (-)-medicarpin biosynthesis; formononetin biosynthesis
Linked pathways: daidzein -> superpathway of pterocarpan biosynthesis (via daidzein); 2,4',7-trihydroxyisoflavanone -> isoflavonoid biosynthesis I
Expected taxonomic range: Fabaceae
Expected taxonomic range: Fabaceae
References: PMID 12610212, 24332213, 16504226, 7805842, 8071365, 7625843

Summary:
General Background

Pterocarpans constitute a group of natural isoflavonoids, which are typically involved as phytoalexins in the defense against pathogens of leguminous plants. In contrast to many other isoflavonoids, pterocarpans are mostly not constitutively expressed but induced by biotic and abiotic stress [Dewick94].

Formononetin is a crucial intermediate in the biosynthesis of phytoalexins, and as such the starting point for the formation of various pterocarpans. The recent discovery of a new 4'-O-methyltransferase [PMID 12610212], which facilitates an additional biosynthetic route to synthesize formononetin, sheds new light on the intermediary steps of phytoalexin production in legumes.

The biosynthetic route of pterocarpans leads to various compounds distinctive for certain leguminous species. The simple pterocarpans medicarpin (alfalfa), maackiain (chickpea) and pisatin (pea) are characterized by methoxy, methylendioxy and 6a-hydroxyl ring substitutents. On the other side there are the complex type pterocarpans, such as phaseollins (bean) and gluceollins (soybean) bearing prenyl substituents on their furan ring structure [Dixon99] [Tahara].

About This Pathway

The biosynthesis of pterocarpans is salient by the stereo-specificity of many of the enzymes involved. Pterocarpan synthase, the enzyme converting 2'-hydroxyisoflavanones [e.g. (-)-vestitone] to the corresponding pterocarpans [e.g. (6aR, 11aR)-medicarpin] has been demonstrated in alfalfa to consist of in fact two enzymes, a reductase and a dehydratase [PMID 8071365] [PMID 7805842]. The precedent enzyme, isoflavone reductase, catalyzes the stereo-specific formation of the 2'-hydroxyisoflavanones (6aS or 6aR configuration), which determines the stereochemistry of the subsequent pterocarpans, e.g. (+)-maackiain in pea and (-)-maackiain in chickpea.

Pterocarpan phytoalexins are antimicrobial compounds in leguminous plants formed upon pathogenic attacks and similar biotic stress-related events. Maackiain is together with medicarpin the main pterocarpan phytoalexin in chickpea and occurs there exclusively in a (-)-(6aR,11aR)-configuration [PMID 8071365]. Maackiain was allocated within the two subtribes Diocleinae and Erythrininae to 12 species representing 4 genera [Ingham90].

The biosynthetic route of maackiain starts with formononetin, a 4'-methoxylated isoflavone, which is also the origin for the pterocarpans medicarpin in chickpea and pisatin in pea. The biosynthetic route differs in essentially two additional steps, one introducing a hydroxyl group to the 3'-position of the isoflavone B-ring [Dewick78] followed by another one forming the methylendioxy bridge of maackiain [Clemens96].

The question of how the final stereochemistry is applied to the various pterocarpans is still under discussion. In leguminous plants pterocarpans have been found with different stereochemical orientation. Chick pea and alfalfa accumulate only (-)- or (6aR,11aR)-pterocarpans, whereas peanuts accumulate pterocarpans of the opposite stereochemistry (+)- (6aS, 11aS). The stereochemistry of this phytoalexins can be crucial since it has been found that pathogens cannot break down the opposite enantiomer of the pterocarpans usually found in their target plants [VanEtten83].

There are two possibilities to introduce stereo-specificity to pterocarpans, one is that the reduction of the first chiral center (6a), catalyzed by the isoflavanone reductase, determines the final stereochemistry of the pterocarpans. It has been argued that once this center is fixed the second chiral center (11a) cannot invert the stereochemistry which would cause undue ring strain [PMID 7805842]. This would require isoflavone reductase(s) catalyzing two different stereospecific reactions.

The other possibility is that the stereochemistry alters after the first reduction. The isoflavones isolated to date possess only one configuration, which is the (-)- or (6aR,11aR). It is not clear yet how this configuration is converted into the opposite form such as in plants like pea and peanut, where the (+)-pterocarpans accumulate. It has been suggested that a special epimerase exists in this plants, which carries out the epimerization on the stage of either the isoflavanones or pterocarpanes [Dixon95]. However the existence of such an enzyme remains to be shown [PMID 8071365] [PMID 7805842] [PMID 7625843].

The detection and partial characterization of an new enzyme presumably involved in the formation of (+)-pisatin, i.e. isoflavene synthase indicates another path towards (+)-pisatin than the proposed isomerization of (-)-maackiain to (+)-maackiain. It has been previously demonstrated that the sophorol reductase catalyzed the reduction of (-)-sophorol and exclusively produced cis-(-)-7,2'-dihydroxy-4',5'-methylenedioxyisoflavanol and not its trans-enantiomer [PMID 16504226]. Only the former cis-enantiomer was shown to be accepted by the isoflavene synthase (IFSV) catalyzing the formation of 7,2'-dihydroxy-4',5'-methylenedioxyisoflav-3-ene from cis-(-)-7,2'-dihydroxy-4',5'-methylenedioxyisoflavanol via dehydrogenation [PMID 24332213]. This enzymatic reaction is only present in Pisum sativum known for producing the phytoalexin (+)-pisatin and does not operate in other legumes such as alfalfa, chickpea and bean which produce (-)-phytoalexins. Therefore it has been discussed that the reaction catalyzed by IFVS is a branching point towards pisatin biosynthesis although the step(s) forming (+)-enantiomeric intermediates still remain to be elucidated [PMID 24332213].
